Relations of Homo sapiens GPR17 in Comparative Toxicogenomics Database, through Pathway Commons
This database curates links between chemicals and genes. Its gene-to-gene pairs are inferred by rule, often only because both genes are linked to the same chemical, so the cited papers may not show a direct effect.

GPR17 is affected by 17beta-estradiol [PMID 17404688]; Arsenic Trioxide [PMID 24356939]; CGP 52608 [PMID 28238834]; Resveratrol [PMID 23557933]; benzo[a]pyrene [PMID 27901495]; bisphenol A [PMID 31601247]; diazinon [PMID 24356939]; enniatin [PMID 36016515]; fulvestrant [PMID 31601247]; ochratoxin A [PMID 23824090, 24356939]; paracetamol [PMID 22230336]; progesterone [PMID 17404688]; triclosan [PMID 30510588].
GPR17 is in a complex with RORA.